Pathway figure: rBCG-LTAK63 orchestrates early protective responses mediated by cAMP/PKA/HIF-1a pathways inducing autophagy and enhancing IFNG responses and circadian rhythm regulation of pathology
Paper: rBCG-LTAK63 enhances protection against tuberculosis by inducing autophagy and circadian gene regulation. Lázaro M. Marques-Neto, et al. Front Immunol. 2025;16(NA). PMC12592191, F8
Candidate Homo sapiens genes, from OCR of the figure and alias matching: NR4A2, CCR2, PER1, ANKRD37, DEPP1, BHLHE40
Candidate Mus musculus genes, from OCR of the figure and alias matching: ac, Nr4a2, Ccr2, Per1, Hif1a, Ankrd37, Depp1, Bhlhe40

Caption: rBCG-LTAK63 orchestrates early protective responses mediated by cAMP/PKA/HIF-1a pathways inducing autophagy and enhancing IFN-γ responses and circadian rhythm regulation of pathology. Immunization with rBCG-LTK63 initiates a signaling cascade that involves the generation of cyclic AMP (cAMP), leading to the activation of protein kinase A (PKA). PKA activation results in the phosphorylation of cAMP-responsive element (CRE) transcription factors, such as CREB and CREM. Additionally, PKA and hypoxia-inducible factor 1 (HIF-1a) can reciprocally activate each other, which may influence circadian rhythm oscillations, thereby altering immune cell dynamics (Nr4a2/3 and Per1). The interplay between circadian rhythm gene expression and hypoxia responses is also linked to autophagy (Per1, Ankrd37, Depp1), which can independently induce T cell differentiation into Th1 cells. Furthermore, hypoxia positively regulates the IFN-γ response through Bhlhe40. Collectively, these regulatory mechanisms orchestrate the inflammatory response and promote the development of a sustained IFN-γ response (increased memory), which, upon challenge, coordinates the immune response to eliminate bacteria and regulate the chemoattraction of Gr1+ cells. Ultimately, this process drives rapid bacterial clearance and mitigates pathology associated with disease progression
